MNXR169221: reaction in the MetaNetX namespace

Reaction: N-acetylneuraminate + a ganglioside GA1 = a ganglioside GM1b + H2O
Mass and charge balanced.
Compounds:
- N-acetylneuraminate (MNXM1106046; chebi:35418), C11H18NO9, charge -1, SMILES CC(=O)N[C@H]1[C@H]([C@H](O)[C@H](O)CO)OC(O)(C(=O)[O-])C[C@@H]1O
- a ganglioside GA1 (MNXM162363; chebi:88069), C30H50N2O23*2, charge 0, SMILES [*]C(=O)N[C@@H](CO[C@@H]1O[C@H](CO)[C@@H](O[C@@H]2O[C@H](CO)[C@H](O[C@@H]3O[C@H](CO)[C@H](O)[C@H](O[C@@H]4O[C@H](CO)[C@H](O)[C@H](O)[C@H]4O)[C@H]3NC(C)=O)[C@H](O)[C@H]2O)[C@H](O)[C@H]1O)[C@@H]([*])O
- a ganglioside GM1b (MNXM162361; chebi:90151), C41H66N3O31*2, charge -1, SMILES [*]C(=O)N[C@@H](CO[C@@H]1O[C@H](CO)[C@@H](O[C@@H]2O[C@H](CO)[C@H](O[C@@H]3O[C@H](CO)[C@H](O)[C@H](O[C@@H]4O[C@H](CO)[C@H](O)[C@H](O[C@]5(C(=O)[O-])C[C@H](O)[C@@H](NC(C)=O)[C@H]([C@H](O)[C@H](O)CO)O5)[C@H]4O)[C@H]3NC(C)=O)[C@H](O)[C@H]2O)[C@H](O)[C@H]1O)[C@@H]([*])O
- H2O (WATER; mnx:WATER), H2O, charge 0, SMILES [H]O[H]

The same reaction in each source database:
- Rhea 48464: a ganglioside GM1b + H2O = a ganglioside GA1 + N-acetylneuraminate
